A drug group

This drug group is Amorolfine.
KEGG drug group DG00376

Members
D02923  Amorolfine (USAN/INN)
D01720  Amorolfine hydrochloride (JAN)  <JP>

Comment
ATC code: D01AE16
